Target: CaCC
Class: ion channel
Family: Calcium activated chloride channel (CaCC)
Genes: human ANO1; mouse Ano1; rat Ano1

Ligands:
Endogenous: Ca2+ (activator, activation, non-selective; human)
Endogenous: Ins(3,4,5,6)P4 (inhibitor, inhibition, non-selective; human)
Approved drug: crofelemer (inhibitor, inhibition, non-selective; pIC50 5.2; human; PMID 19808995)
Approved drug: flufenamic acid (inhibitor, inhibition, non-selective; human)
Approved drug: fluoxetine (inhibitor, inhibition, non-selective; human)
Approved drug: mibefradil (inhibitor, inhibition, non-selective; human)
Approved drug: niflumic acid (inhibitor, inhibition, non-selective; human)
Eact (activator, activation; human)
PAM_16A (activator, activation; pEC50 8.4; human)
9-anthroic acid (inhibitor, inhibition, non-selective; human)
Ani9 (inhibitor, inhibition, selective; pIC50 7.0; human; PMID 27219012)
CaCCinh-A01 (inhibitor, inhibition, non-selective; human; PMID 18083779, 26013995)
DCDPC (inhibitor, inhibition, non-selective; human)
DIDS (inhibitor, inhibition, non-selective; human)
MONNA (inhibitor, inhibition, non-selective; pIC50 7.1; human; PMID 28493701, 23997117, 26013995)
NPPB (inhibitor, inhibition, non-selective; human)
SITS (inhibitor, inhibition, non-selective; human)
T16Ainh-A01 (inhibitor, inhibition, non-selective; pIC50 6.0; human; PMID 26796863, 26013995)
TMinh-23 (inhibitor, inhibition, selective; pIC50 7.5; human; PMID 28493701)
tannic acid (inhibitor, inhibition, non-selective; human)